dimethyl-4-toluidine
Rattus norvegicus, Comparative Toxicogenomics Database, MeSH C015835

Dimethyl-4-toluidine results in decreased expression of mRNA:
- Abhd1, Abhd17a, Acadvl, Acox2, Acp2, Acp6, Agmat, Agtr1a, Akt1, Akt2, Alg12, Ang, Apcs, Apoc3, Arhgdia, Arhgef1, Arl6, Armc1, Dcph1, Arsa, Asgr2, Atoh8, Atp1a1, Atp5f1e, Atp5mg, Atp6v0c, Atrn, Avpr1a, Azgp1, Azin1, Bcl6b, Bltp3b, Bpnt2, Btbd1, C11h21orf91, C11ORF96, C18ORF32, C1r, C1s, C20h6orf89, C2cd2, C2h1orf52, C3, Calm1, Canx, Casd1, Cbx5, Ccdc50, Ccnd1, Ccng1, Cct8, Cdk2ap1, Cdkn1a, Ceacam1, Cep83, Chchd1, Ciao1, Cldn14, Cluh, Cmtm4, Cnih4, Cnppd1, Cnpy4, Coa3, Col18a1, Cort, Cox4i1, Cpsf6, Creld2, Crip2, Crot, Csnk2b, Ctps1, Cyfip2, Cyp1a2, Dek, Dele1, Derl1, Derl2, Dhrs13, Dnaja4, Dnajb11, Dnajc2, Dnajc22, Dnajc24, Dnajc3, Dnajc30, Dnlz, Dolk, Dpyd, Drd2, Dynll1, Edf1, Egf, Eid1, Eif4e, Eif4g2, Etnk1, Exosc4, F10, Fbxo6, Fbxw11, Fgfr4, Fggy, Fhit, Flywch1, Fryl, Fzd8, Gadd45gip1, Gamt, Gas2, Gatc, Gca, Gfer, Ghdc, Gid4, Gnptg, Got2, Gtpbp4, Guk1, Gulo, Hamp, Hdhd3, Hgfac, Hint1, Hint2, Hmcn1, Hnrnpab, Hnrnpdl, Hnrnpul1, Hras, Hsp90aa1, Hspa5, Hspb8, Htra1, Icmt, Icoslg, Id2, Inhba, Inhbc, Inmt, Ino80c, Ipo13, Irak1, Isg20l2, Itgb1bp1, Itih1, Itih2, Itih4, Kynu (PMID 27638505)
- Lcat, Lect2, Leprotl1, Letm1, Lgalsl, Lrig3, Lrp1, Lsm7, Lsr, Ltbr, Mal2, Mcm7, Mcrip1, Med21, Mettl18, Mfn1, MFSD4B1, Mgmt, Mif4gd, Mindy1, Mkln1, Mogs, Mpv17l, Mrpl24, Mrpl41, Mrpl42, Mrpl46, Mrpl48, Mrpl58, Mrps2, Mrps28, Msantd3, Msl1, Mtdh, Mtpap, Mybbp1a, Mybl1, Mydgf, Naa50, Naxe, Ncoa1, Ncoa5, Ndufa7, Ndufb7, Ndufv3, Nek6, Nelfe, Nemp2, Nfic, Nol12, Nomo1, Npas2, Npepl1, Nr2f6, Nsd2, Nsfl1c, Nt5e, Nubp1, Oat, Oxa1l, Pald1, Pals2, Pam16, Pdgfrb, Pdia5, Pemt, Pex19, Pex6, Pfdn2, Phlda3, Pigo, Pim2, Plaa, Plbd1, Polr1h, Ppid, Ppox, Ppp1r14b, Prkcsh, Psmb1, Psmb7, Psmc6, Psmd5, Psmd7, Ptms, Puf60, Pum3, Pxmp2, Qprt, Rab6a, Rad23a, Rarres2, Rmdn2, Rmnd1, Rnf121, Rnpepl1, Rpn1, Rybp, Samd11, Sap30l, Sdf4, Serbp1, Serpina1, Serpina4, Serpina6, Serpinc1, Serpind1, Serpinf1, Sez6, Sf3b3, Sf3b4, Sgf29, Sgms1, Shmt2, Slc13a4, Slc25a15, Slc26a1, Slc27a5, Slc35b1, Slc6a6, Smad7, Smagp, Smim26, Smpd3, Spp2, Srsf1, Srsf2, St3gal6, St7l, Stard10, Stard13, Stoml2, Sub1, Syncrip, Synj2bp, Szrd1, Taf10, Tank, Tardbp, Timm8b, Tma7, Tmed2, Tmem37, Tmem82, Tnfrsf1a, Tnfrsf9, Tomm20, Tor1a, Trappc5, Trim36 (PMID 27638505)
- Trio, Trmt6, Trnau1ap, Tsc22d1, Tsc22d3, Tsfm, Tspyl1, Tuba4a, Txnrd1, U2af1, Ube2b, Ubl3, Ufd1, Urad, Urah, Usp7, Vegfc, Wdr74, Xpnpep2, Zbtb39, Zc3h7b, Zcrb1, Zfp956 (PMID 27638505)

Dimethyl-4-toluidine results in increased expression of mRNA:
- Abhd5, Abtb1, Acad10, Acad9, Acbd3, Dap, Adh1c, Adora1, Adprm, Adss2, Agtpbp1, Akr1a1, Akr1e2, Akr7a3, Aldh1a1, Aldh3b1, Aldh6a1, Alyref, Anxa4, Aox1, Arfgap2, Arhgef37, Arid1b, Arpc2, Arsl, Asb5, Ate1, Atf3, Atf4, Atp5if1, Atp5pd, Bdh2, Bex3, Bloc1s6, Ca2, Casp6, Ccdc28a, Ccdc92, Ccl4, Cd276, Cdr2, Cds1, Ces1c, Cgnl1, Clu, Cox5a, Ctdsp2, Ctnna1, Ctps2, Cystm1, Dcaf6, Dcakd, Ddah1, Ddx19b, Dera, Dhrs1, Dhx36, Diablo, Echs1, Eeig1, Epb41l1, Epcam, Ephx1, Eps8l2, Erg28, Etfrf1, Fads1, Fbxl6, Fbxo5, Fbxw9, Fdx1, Fen1, Fnta, Fubp3, Fuom, G6pd, Gak, Galk1, Galnt1, Galnt11, Garnl3, Gbe1, Gclm, Gga2, Gipc2, Gldc, Gmcl1, Gmppb, Gosr1, Gpx2, Grem2, Gsr, Gsta1, Gsta3, Gstm1, Gsta4, Gstp1, Gstt1, Gstt3, Gucy2c, Hadh, Haus7, Hint3, Hmgn3, Hnrnpm, Hoga1, Hspa9, Hycc2, Iba57, Id4, Idh1, Ifi27l2a, Ing1, Isg20, Isyna1, Ivns1abp, Jpt2, Kifc3, Lama3, Lclat1, Macrod1, Maged1, Man2a1, Maoa, Mapk1, Mbtd1, Mdh1, Med9, Mettl9, Mgarp, Mgst2, Mif, Mipep, Mix23, Mmd, Mrln, Mtarc2, Nans, Nap1l1, Nsmce3, Nfx1, Nipbl, Nipsnap3a, Nit1, Nqo1, Nudt15, Numa1, Opa1, Pak1, Pdcd4, Pgam1, Pgrmc1 (PMID 27638505)
- Pgrmc2, Pi4ka, Pkp4, Pla2g3, Pla2g6, Plcxd2, Pnpla8, Ppp2r5d, Prdx1, Prss1, Prxl2b, Psmd14, Ptgr1, Ptprs, Rbm33, Rbm48, Rcan2, Reps2, Rfx7, Rheb, Rnase4, Rnf128, Rnf5, Rpl7, Rps27l, Rrm1, S100g, Sdcbp, Serpina5, Sft2d2, Sik3, Ska3, Slc17a1, Slc34a1, Slc39a11, Slc44a4, Slc66a2, Slc66a3, Sms, Smyd2, Snap23, Spata1, Spata24, Spdl1, Spg7, Spns1, Srprb, Srsf10, Ssb, Ssu72, Stn1, Strbp, Sucla2, Sync, Tab1, Tango2, Tcea3, Tceal9, Tcp11l2, Tfrc, Tm9sf3, Tmem116, Tmem14a, Tmem218, Tmem98, Tomm6, Topbp1, Tor1aip2, Tpm3, Trim54, Trrap, Tst, Ttc39a, Ttll9, Txn1, Txnrd2, Ube2h, Ube2t, Ugdh, Ugt2b1, Ugt2b7, Vgll4, Vps35, Vrk1, Washc2c, Wdr6, Wtap, Yaf2, Zfp36l1, Zwint (PMID 27638505)

Dimethyl-4-toluidine affects the expression of mRNA:
- Id4 (PMID 27638505)

Interactions in context:
- dimethyl-4-toluidine binds to and results in decreased activity of ESR1 protein (PMID 15348454)
